Pathway figure: Chemotaxis in the squid–vibrio symbiosis
Paper: Insights into flagellar function and mechanism from the squid–vibrio symbiosis. Marie-Stephanie Aschtgen, et al. NPJ Biofilms Microbiomes. 2019;5:32. PMC6814793, F3

Caption: Chemotaxis in the squid–vibrio symbiosis. a Representative methyl-accepting chemotaxis protein (MCP) topology, including the ligand-binding domain, the HAMP domain, and methylation domain. Triangles represent potential ligands. b Simplified scheme of the chemotaxis signal-transduction cascade in Vibrio spp. Changes in chemoeffector levels are detected by the transmembrane MCP chemoreceptors. The resulting signal cascade starts with the SH3-like adaptor protein CheW, and passes to the CheA histidine kinase. In response to decreased chemoeffector concentration, the chemoreceptors activate CheA autophosphorylation. Phosphorylated CheA (CheA-P) phosphorylates CheY. CheY-P binds to the flagellar motor and promotes a switch in the direction of rotation from counterclockwise to clockwise. Finally, CheZ dephosphorylates CheY-P, allowing rapid termination of the signal response and re-setting of the pathway. In the absence of chemoeffector, CheA-P favors counterclockwise rotation. c Chemoeffectors secreted by the squid tissues establish a gradient (blue) extending out from the pores.,V. fischeri cells are attracted by this gradient, and migrate through the pores to their final site of colonization, the deep crypts
